EC 1.1.3.B5: eugenol oxidase (BRENDA)
Reaction: eugenol + O2 + H2O = coniferyl alcohol + H2O2
Class: Oxidoreductases > Acting on the CH-OH group of donors > With oxygen as acceptor
Synonyms: EUGO, RHA1_ro03282

BRENDA reference 762539
Organisms: Rhodococcus jostii
Protein: RHA1_ro03282 (Q0SBK1)
Substrates and products: 2,6-dimethoxy-4-allylphenol + O2 + H2O -> sinapyl alcohol + H2O2
KM: 0.00046 mM for 2,6-dimethoxy-4-allylphenol (mutant I427A, pH not specified in the publication, temperature not specified in the publication); 0.00077 mM for 2,6-dimethoxy-4-allylphenol (wild-type, pH not specified in the publication, temperature not specified in the publication)
kcat: 0.37 s-1 for 2,6-dimethoxy-4-allylphenol (wild-type, pH not specified in the publication, temperature not specified in the publication); 0.72 s-1 for 2,6-dimethoxy-4-allylphenol (mutant I427A, pH not specified in the publication, temperature not specified in the publication)
Variants: I427A (mutant is significantly more efficient with 2,6-dimethoxy-4-allylphenol than wild-type)
Application: synthesis (synthesis of syringaresinol in a one-pot conversion containing eugenol oxidase (EUGO) and horseradish peroxidase (HRP) using 2,6-dimethoxy-4-allylphenol as a substrate. The hydrogen peroxide generated from the reaction of EUGO with the substrate is utilized by the HRP to convert the formed sinapyl alcohol into syringaresinol. Mutant I427A together with HRP are capable of efficiently producing syringaresinol as a major product. After optimization and upscaling to a semipreparative scale (1 gr), syringaresinol is obtained in 81% yield)
Names used: EUGO; RHA1_ro03282

Nguyen, Q.-T.; de Gonzalo, G.; Binda, C.; Rioz-Martinez, A.; Mattevi, A.; Fraaije, M.W. Biocatalytic properties and structural analysis of eugenol oxidase from Rhodococcus jostii RHA1 A versatile oxidative biocatalyst (2016), Chembiochem, 17, 1359-1366 .
Organisms: Rhodococcus jostii
Protein: RHA1_ro03282 (Q0SBK1)
Substrates and products: 4-(1-hydroxyethyl)-2-methoxyphenol + O2 -> 1-(4-hydroxy-3-methoxyphenyl)ethan-1-one + 4-[(1S)-1-hydroxyethyl]-2-methoxyphenol + ? (racemic analogue of vanillyl alcohol); 4-(4-hydroxyphenyl)butan-2-one + O2 -> (3E)-4-(4-hydroxyphenyl)but-3-en-2-one + ?; eugenol + O2 + H2O -> coniferyl alcohol + H2O2; indan-5-ol + O2 -> 1H-inden-6-ol + 5-hydroxyindan-1-one + ?; EUGO can efficiently catalyze the dehydrogenation of various phenolic ketones and the selective oxidation of a racemic 4-(1-hydroxyethyl)-2-methoxyphenol. Very poor substrates: 4-(1,3-dithiolan-2-yl)phenol, capsaicin, (4-hydroxyphenyl)acetonitrile, 3-(4-hydroxyphenyl)propanoic acid, 2-methoxy-4-methylphenol, and 4-(hept-1-enyl)-2-methoxyphenol; vanillyl alcohol + O2 -> vanillin + H2O2; zingerone + O2 -> dehydrozingerone + H2O2
Thermal stability: 65 °C (melting temperature, pH 5-8. The presence of 10% (v/v) DMSO or ethyl acetate does not significantly affect the enzyme's thermostability)
Organic solvents: diisopropyl ether (increases selectivtiy and conversion rate of the reaction with 4-(1-hydroxyethyl)-2-methoxyphenol); DMSO (10% (v/v), increase in the enzymatic activity); Ethyl acetate (increase in enzymatic activity)
Crystal structure: structures in complexes with isoeugenol, coniferyl alcohol, vanillin, and benzoate. The catalytic center is a remarkable solvent-inaccessible cavity on the si side of the flavin cofactor. Structural comparison with vanillyl alcohol oxidase from Penicillium simplicissimum
Names used: EUGO; RHA1_ro03282

Colpa, D.I.; Loncar, N.; Schmidt, M.; Fraaije, M.W. Creating oxidase-peroxidase fusion enzymes as a toolbox for cascade reactions (2017), Chembiochem, 18, 2226-2230 .
Organisms: Rhodococcus jostii
Protein: RHA1_ro03282 (Q0SBK1)
Application: synthesis (fusion of eugenol oxidase and 5-hydroxymethylfurfural oxidase to be used for dioxygen-driven, one-pot, two-step cascade reactions to convert vanillyl alcohol into divanillin and eugenol into lignin oligomers)
Names used: EUGO; RHA1_ro03282

Jin, J.; Mazon, H.; van den Heuvel, R.H.H.; Janssen, D.B.; Fraaije, M.W. Discovery of a eugenol oxidase from Rhodococcus sp. strain RHA1 (2007), FEBS J., 274, 2311-2321 .
Organisms: Rhodococcus jostii
Protein: RHA1_ro03282 (Q0SBK1)
Substrates and products: 4-(methoxymethyl)phenol + O2 -> ? + H2O2; 4-ethylguaiacol + O2 -> ? + H2O2; 5-indanol + O2 -> ? + H2O2; eugenol + O2 + H2O -> coniferyl alcohol + H2O2; enzyme also oxidizes vanillyl alcohol and vanillylamine, reaction of EC 1.1.3.38. Poor substrates: vanillylamine, 4-ethylguaiacol
Cofactors: FAD (eugenol oxidase is partly expressed in the apo form, but can be fully flavinylated by the addition of FAD. FAD is covalently linked to residue H390. Protein shows absorption maxima at 365 nm and 441 nm, and shoulders at 313 nm, 394 nm, and 461 nm)
KM: 0.001 mM for eugenol (pH 7.5, 25°C); 0.0021 mM for 4-ethylguaiacol (pH 7.5, 25°C); 0.0023 mM for 4-(Methoxymethyl)phenol (pH 7.5, 25°C); 0.023 mM for 5-indanol (pH 7.5, 25°C)
kcat: 0.004 s-1 for 4-(Methoxymethyl)phenol (pH 7.5, 25°C); 0.026 s-1 for 4-ethylguaiacol (pH 7.5, 25°C); 2.4 s-1 for 5-indanol (pH 7.5, 25°C); 3.1 s-1 for eugenol (pH 7.5, 25°C)
Subunits: dimer (2 * 58000, SDS-PAGE, 2 * 58681, calculated from sequence)
Molecular weight: 111000 Da (gel filtration)
pH range: 9-10 (more than 90% of maximum activity)
Thermal stability: 45 °C (0.0034 mM enzyme in in 20 mm Tris/HCl, pH 7.5 for 90 min, no inactivation); 60 °C (half-life 30 min, in presence of 3fold excess of FAD half-life 45 min)
Cloning: expression in Escherichia coli
Purification: recombinant enzyme
Names used: RHA1_ro03282
kcat/KM Value [1/(mM*s)]: 2 (pH 7.5, 25°C); 12 (pH 7.5, 25°C); 100 (pH 7.5, 25°C); 3100 (pH 7.5, 25°C)

Ewing, T.A.; Gygli, G.; van Berkel, W.J.H. A single loop is essential for the octamerization of vanillyl alcohol oxidase (2016), FEBS J., 283, 2546-2559 .
Organisms: Rhodococcus jostii
Protein: RHA1_ro03282 (Q0SBK1)
Variants: exchange of a loop at the dimer-dimer interface in octameric vanillin oxidase that is not present in dimeric EUGO. A vanillin oxidase variant where the loop was deleted, loopless VAO, exclusively forms dimers. Introduction of the loop into EUGO is not sufficient to induce its octamerization. Neither variant displays major changes in its catalytic properties as compared to the wild-type enzyme
Subunits: dimer (2 * 60000, wild-type, SDS-PAGE)
Molecular weight: 114000 Da (gel filtration, wild-type); 120000 Da (gel filtration, mutant carying a loop of vanillin oxidase)
Names used: EUGO; RHA1_ro03282

Ewing, T.A.; van Noord, A.; Paul, C.E.; van Berkel, W.J.H. A xylenol orange-based screening assay for the substrate specificity of flavin-dependent para-phenol oxidases (2018), Molecules, 23, 164 .
Organisms: Rhodococcus jostii
Protein: RHA1_ro03282 (Q0SBK1)
Substrates and products: 4-cyclohexylphenol + O2 -> ?; 4-cyclopentylphenol + O2 -> 4-(1-cyclopenten-1-yl)phenol; eugenol + O2 + H2O -> coniferyl alcohol + H2O2; EUGO displays a somewhat narrower substrate specificity than vanillyl-alcohol oxidase, EC 1.1.3.38. Although alcohols and 4-allylphenols are good substrates for the enzyme, 4-alkylphenols and ethers are hardly accepted; vanillyl alcohol + O2 -> vanillin + H2O2
KM: 0.047 mM for Vanillyl alcohol (His-tagged recombinant enzyme, pH 7.5, 25°C)
kcat: 1.7 s-1 for 4-cyclopentylphenol (His-tagged recombinant enzyme, pH 7.5, 25°C); 8 s-1 for Vanillyl alcohol (His-tagged recombinant enzyme, pH 7.5, 25°C)
kcat/KM: 170 mM-1 s-1 for Vanillyl alcohol (His-tagged recombinant enzyme, pH 7.5, 25°C)
Variants: G392F (mutant does not display measurable activity); I427T (mutant does not display measurable activity); L381W (mutant does not display measurable activity); L438C (variant displays lowered activity towards all substrates as compared to wild-type); M282L (substrate specificity profile is similar to wild-type); Q425T (display similar activity to the wild-type enzyme with vanillyl alcohol, but no measurable activity towards any other substrate); V436I (variant displays lowered activity towards vanillyl alcohol and eugenol)
Cloning: expression in Escherichia coli
Application: analysis (development of a screening assay for the substrate specificity of para-phenol oxidases based on the detection of hydrogen peroxide using the ferric-xylenol orange complex method)
Names used: EUGO; RHA1_ro03282